TPP - Bacteroidaceae
Bacteroidaceae, RegPrecise 3

Biological process: Thiamine biosynthesis
Effector: Thiamine pyrophosphate
Regulator family: RF00059
Regulator type: RNA regulatory element
Genomes: Bacteroides thetaiotaomicron VPI-5482 (10 genes); Bacteroides fragilis NCTC 9343 (11 genes); Bacteroides ovatus ATCC 8483 (10 genes); Bacteroides uniformis ATCC 8492 (11 genes); Bacteroides vulgatus ATCC 8482 (8 genes); Bacteroides stercoris ATCC 43183 (11 genes); Bacteroides eggerthii DSM 20697 (11 genes); Bacteroides dorei DSM 17855 (8 genes); Bacteroides plebeius DSM 17135 (2 genes); Bacteroides cellulosilyticus DSM 14838 (6 genes); Bacteroides coprophilus DSM 18228 (7 genes)

Regulated gene orthologs, most conserved first:
- thiE (Thiamin-phosphate pyrophosphorylase (EC 2.5.1.3)): 11 of 11 genomes (BT0652, BF2558, BACOVA_02360, BACUNI_00699, BVU_3541, BACSTE_01375, BACEGG_02629, BACDOR_02484, BACPLE_03487, BACCELL_01110, BACCOPRO_01562)
- thiS (Sulfur carrier protein ThiS): 10 of 11 genomes (BT0653, BF2557, BACOVA_02361, BACUNI_00698, BVU_3540, BACSTE_01376, BACEGG_02630, BACDOR_02485, BACPLE_03488, BACCOPRO_01563)
- thiC (Phosphomethylpyrimidine synthase): 10 of 11 genomes (BT0650, BF2560, BACOVA_02358, BACUNI_00701, BVU_3543, BACSTE_01373, BACEGG_02627, BACDOR_02482, BACCELL_01109, BACCOPRO_01560)
- thiG (Thiazole synthase): 9 of 11 genomes (BT0651, BF2559, BACOVA_02359, BACUNI_00700, BVU_3542, BACSTE_01374, BACEGG_02628, BACDOR_02483, BACCOPRO_01561)
- thiH (2-iminoacetate synthase (EC 1.3.99.n2)): 9 of 11 genomes (BT0649, BF2562, BACOVA_02357, BACUNI_00702, BVU_3546, BACSTE_01372, BACEGG_02626, BACDOR_02479, BACCOPRO_01559)
- thiF (Sulfur carrier protein adenylyltransferase ThiF): 9 of 11 genomes (BT0648, BF2563, BACOVA_02356, BACUNI_00703, BVU_3547, BACSTE_01371, BACEGG_02625, BACDOR_02478, BACCOPRO_01558)
- thiE1 (Thiamin-phosphate pyrophosphorylase (EC 2.5.1.3)): 7 of 11 genomes (BT0647, BF2564, BACOVA_02355, BACUNI_00704, BACSTE_01370, BACEGG_02624, BACCOPRO_01557)
- omp_thi (Predicted thiamin-specific outer membrane transporter, TonB-dependent): 7 of 11 genomes (BT2390, BF0565, BACOVA_03026, BACUNI_02372, BACSTE_00063, BACEGG_00708, BACCELL_00080)
- pnuT (Predicted thiamin transporter PnuT): 7 of 11 genomes (BT2396, BF0564, BACOVA_03025, BACUNI_02373, BACSTE_00064, BACEGG_00707, BACCELL_00079)
- tnr3 (Thiamin pyrophosphokinase (EC 2.7.6.2)): 7 of 11 genomes (BT2397, BF0563, BACOVA_03024, BACUNI_02374, BACSTE_00065, BACEGG_00706, BACCELL_00078)
- thiD (Phosphomethylpyrimidine kinase (EC 2.7.4.7)): 3 of 11 genomes (BACUNI_00705, BACSTE_01369, BACEGG_02623)
- BVU_3545 (Putative iron-sulfur flavoprotein): 1 of 11 genomes (BVU_3545)
- BACDOR_02480 (Putative iron-sulfur flavoprotein): 1 of 11 genomes (BACDOR_02480)
- thi4 (Thiazole synthase Thi4): 1 of 11 genomes (BACCELL_01108)
